EC 3.6.5.4, signal-recognition-particle GTPase (SABIO-RK enzyme)
Other names: GTP phosphohydrolase (protein-synthesis-assisting)
Class: Hydrolases > Acting on acid anhydrides > Acting on GTP to facilitate cellular and subcellular movement

Reactions measured:
- H2O + GTP <-> Phosphate + GDP
- ATP + H2O <-> ADP + Phosphate